# C1b-C1c:*-C6a:C1b+N1b-C1b+N1b
KEGG reaction class RC00822 (atom-type changes at the reaction centre, the different atoms and the matched atoms)

## Substrate-product pairs
Pantetheine / N-((R)-Pantothenoyl)-L-cysteine
Pantetheine 4'-phosphate / (R)-4'-Phosphopantothenoyl-L-cysteine

## Reactions
N-((R)-Pantothenoyl)-L-cysteine <=> Pantetheine + CO2 (R02972)
(R)-4'-Phosphopantothenoyl-L-cysteine <=> Pantetheine 4'-phosphate + CO2 (R03269)

## Pathways
Pantothenate and CoA biosynthesis (rn00770)
Metabolic pathways (rn01100)
Biosynthesis of cofactors (rn01240)

## Orthologs
phosphopantothenoylcysteine decarboxylase [EC:4.1.1.36] (K01598)
phosphopantothenoylcysteine decarboxylase / phosphopantothenate---cysteine ligase [EC:4.1.1.36 6.3.2.5] (K13038)
